source.raw (SBML model, repository sybila/biodivine-boolean-models)

Organism: Homo sapiens


Species
- receptor complex_complex_cell: symbol csa10; levels 0-1
- ISGF3_complex: symbol csa4; levels 0-1
- receptor complex_complex_cell: symbol csa9; levels 0-1
- receptor complex_complex_cell: symbol csa11; levels 0-1
- Inhibited ISGF3 precursor_complex: symbol csa14; levels 0-1
- p38-NFkB_complex: symbol csa41; levels 0-1; UniProt Q14653 IRF3
- inhibited ribosomal 40S SU_complex: symbol csa15; levels 0-1
- inhibited 80S ribosome_complex: symbol csa16; levels 0-1
- RIG-I-MAVS_complex_mitochondrion: symbol csa17; levels 0-1; UniProt O14920 IKBKB; UniProt O15111 CHUK; UniProt Q9UHD2 TBK1
- ISGF3 precursor_complex: symbol csa12; levels 0-1
- RIG-I-MAVS_complex_peroxisome: symbol csa21; levels 0-1
- 80S ribosome_complex: symbol csa44; levels 0-1
- RIG-1 M-Protein_complex: symbol csa35; levels 0-1
- RIG-I:dsRNA_complex_mitochondrion: symbol csa36; levels 0-1
- RIG-I:dsRNA_complex_mitochondrion: symbol csa37; levels 0-1
- Riplet:TRIM25_complex: symbol csa38; levels 0-1; fixed
- ribosomal 60S subunit_complex: symbol csa47; levels 0-1; fixed
- ribosomal 40S subunit_complex: symbol csa48; levels 0-1; fixed
- IFNs_complex: symbol csa53; levels 0-1
- receptor complex_complex_cell: symbol csa34; levels 0-1
- antiviral proteins_complex: symbol csa59; levels 0-1
- Ifn lambda_complex: symbol csa60; levels 0-1
- STAT1_empty: symbol sa4; levels 0-1; fixed
- STAT2_empty: symbol sa6; levels 0-1; fixed
- IRF9: symbol sa10; levels 0-1; fixed
- STAT3: symbol sa11; levels 0-1; fixed
- ISGs_rna: symbol sa14; levels 0-1
- IFN-sensitive-response-element_gene: symbol sa16; levels 0-1; fixed
- SOCS1: symbol sa45; levels 0-1; fixed
- SOCS3: symbol sa46; levels 0-1; fixed
- Nsp1: symbol sa70; levels 0-1; fixed; UniProt P0C6X7 rep
- viral RNA_rna: symbol sa75; levels 0-1; fixed
- viral RNA+N-methyl-Guanine_rna: symbol sa76; levels 0-1
- 5'cap-viral-RNA_rna: symbol sa77; levels 0-1
- IFIH1: symbol sa78; levels 0-1; fixed
- nsp14: symbol sa80; levels 0-1; fixed
- nsp16: symbol sa81; levels 0-1; fixed
- dsRNA_rna: symbol sa82; levels 0-1
- IRF1_phosphorylated: symbol sa92; levels 0-1
- IFN-III_rna: symbol sa96; levels 0-1
- IFN-III: symbol sa97; levels 0-1
- RIG-I: symbol sa99; levels 0-1; fixed; UniProt O95786 RIGI
- MAVS: symbol sa100; levels 0-1; fixed; UniProt Q7Z434 MAVS
- PLPro: symbol sa101; levels 0-1; fixed; UniProt P0C6X7 rep; UniProt P0C6U8
- M: symbol sa103; levels 0-1; fixed; UniProt P0DTC5
- dsRNA_vesicle_rna: symbol sa125; levels 0-1
- IRF3_phosphorylated: symbol sa126; levels 0-1; UniProt Q14653 IRF3
- RNA_rna: symbol sa128; levels 0-1; fixed

Logical rules
- receptor complex_complex_cell (csa10): level 1 if csa9 = 1 and csa60 = 1; otherwise 0
   inputs: receptor complex_complex_cell (csa9) (activates), Ifn lambda_complex (activates)
- ISGF3_complex: level 1 if csa12 = 1 and sa10 = 1; otherwise 0
   inputs: ISGF3 precursor_complex (activates), IRF9 (activates)
   PMID 30936491
- receptor complex_complex_cell (csa9): level 1 if csa10 = 1; otherwise 0
   inputs: receptor complex_complex_cell (csa10) (activates)
   K_D 15-65 * 10^-9 M
- receptor complex_complex_cell (csa11): level 1 if csa10 = 1 and sa46 = 1; otherwise 0
   inputs: receptor complex_complex_cell (csa10) (activates), SOCS3 (activates)
- Inhibited ISGF3 precursor_complex: level 1 if csa12 = 1 and sa11 = 1; otherwise 0
   inputs: ISGF3 precursor_complex (activates), STAT3 (activates)
   PMID 30936491
- p38-NFkB_complex: level 1 if sa126 = 1; otherwise 0
   inputs: IRF3_phosphorylated (activates)
   PMID 25045870, PMID 25636800
- inhibited ribosomal 40S SU_complex: level 1 if csa48 = 1 and sa70 = 1; otherwise 0
   inputs: ribosomal 40S subunit_complex (activates), Nsp1 (activates)
   PMID 32680882
   https://doi.org/10.1101/2020.05.18.102467
- inhibited 80S ribosome_complex: level 1 if csa44 = 1 and sa70 = 1; otherwise 0
   inputs: 80S ribosome_complex (activates), Nsp1 (activates)
   PMID 32680882
   https://doi.org/10.1101/2020.05.18.102467
- RIG-I-MAVS_complex_mitochondrion: level 1 if csa37 = 1 and sa100 = 1; otherwise 0
   inputs: RIG-I:dsRNA_complex_mitochondrion (csa37) (activates), MAVS (activates)
   PMID 25636800, PMID 25045870, PMID 25636800
- ISGF3 precursor_complex: level 1 if sa4 = 1 and csa10 = 1 or sa6 = 1 and csa10 = 1; otherwise 0
   inputs: STAT1_empty (activates), receptor complex_complex_cell (csa10) (activates), STAT2_empty (activates)
   PMID 30936491, PMID 30936491, PMID 30936491
- RIG-I-MAVS_complex_peroxisome: level 1 if sa82 = 1; otherwise 0
   inputs: dsRNA_rna (activates)
   PMID 25636800
- 80S ribosome_complex: level 1 if csa47 = 1 and csa48 = 1; otherwise 0
   inputs: ribosomal 60S subunit_complex (activates), ribosomal 40S subunit_complex (activates)
   PMID 32680882
- RIG-1 M-Protein_complex: level 1 if sa103 = 1 and sa99 = 1; otherwise 0
   inputs: M (activates), RIG-I (activates)
   PMID 32626922
   not yet confirmed for SARS-CoV-2! doi.org/10.3892/ijmm.2020.4636
- RIG-I:dsRNA_complex_mitochondrion (csa36): level 1 if sa99 = 1 and sa82 = 1 or csa37 = 1 and sa101 = 1; otherwise 0
   inputs: RIG-I (activates), dsRNA_rna (activates), RIG-I:dsRNA_complex_mitochondrion (csa37) (activates), PLPro (activates)
   PMID 25045870, PMID 25554382
   only confirmed for SARS-CoV!
- RIG-I:dsRNA_complex_mitochondrion (csa37): level 1 if csa36 = 1 and csa38 = 1; otherwise 0
   inputs: RIG-I:dsRNA_complex_mitochondrion (csa36) (activates), Riplet:TRIM25_complex (activates)
   PMID 22390971
- IFNs_complex: level 1 if sa14 = 1 and csa44 = 1; otherwise 0
   inputs: ISGs_rna (activates), 80S ribosome_complex (activates)
   PMID 30936491
- receptor complex_complex_cell (csa34): level 1 if csa10 = 1 and sa45 = 1; otherwise 0
   inputs: receptor complex_complex_cell (csa10) (activates), SOCS1 (activates)
- antiviral proteins_complex: level 1 if sa14 = 1 and csa44 = 1; otherwise 0
   inputs: ISGs_rna (activates), 80S ribosome_complex (activates)
   PMID 30936491
- Ifn lambda_complex: level 1 if sa97 = 1 or csa10 = 1; otherwise 0
   inputs: IFN-III (activates), receptor complex_complex_cell (csa10) (activates)
   K_D 15-65 * 10^-9 M
- ISGs_rna: level 1 if sa16 = 1 and csa4 = 1; otherwise 0
   inputs: IFN-sensitive-response-element_gene (activates), ISGF3_complex (activates)
   PMID 30936491
- viral RNA+N-methyl-Guanine_rna: level 1 if sa75 = 1 and sa80 = 1; otherwise 0
   inputs: viral RNA_rna (activates), nsp14 (activates)
   described for SARS-CoV, proposed to be the same in SARS-CoV-2 because of high sequence homology
- 5'cap-viral-RNA_rna: level 1 if sa76 = 1 and sa81 = 1; otherwise 0
   inputs: viral RNA+N-methyl-Guanine_rna (activates), nsp16 (activates)
   described for SARS-CoV, proposed to be the same in SARS-CoV-2 because of high sequence homology
- dsRNA_rna: level 1 if sa125 = 1 or sa128 = 1; otherwise 0
   inputs: dsRNA_vesicle_rna (activates), RNA_rna (activates)
- IRF1_phosphorylated: level 1 if csa21 = 1; otherwise 0
   inputs: RIG-I-MAVS_complex_peroxisome (activates)
   PMID 25045870
- IFN-III_rna: level 1 if csa41 = 1 or sa92 = 1; otherwise 0
   inputs: p38-NFkB_complex (activates), IRF1_phosphorylated (activates)
   https://www.nature.com/articles/ni.2924
- IFN-III: level 1 if sa96 = 1; otherwise 0
   inputs: IFN-III_rna (activates)
- dsRNA_vesicle_rna: level 1 if sa82 = 1; otherwise 0
   inputs: dsRNA_rna (activates)
- IRF3_phosphorylated: level 1 if csa17 = 1; otherwise 0
   inputs: RIG-I-MAVS_complex_mitochondrion (activates)
   PMID 25636800